Pathway figure: The catecholamine biosynthetic pathway
Paper: Adrenergic Genetic Mechanisms in Hypertension and Hypertensive Kidney Disease. Sun Woo Kang. Electrolyte Blood Press. 2013 Jun;11(1):24-28. PMC3741439, F1
Automatic matches of the figure's words to Homo sapiens gene names (unchecked): PAH, TH, DDC, PNMT
Automatic matches of the figure's words to Mus musculus gene names (unchecked): Pah, Th, Ddc, oh, Pnmt
